An enzyme

## Reaction
- N-alkylglycine + H2O + O2 = alkylamine + glyoxalate + H2O2

## Substrates
- N-alkylglycine; H2O; O2

## Products
- alkylamine; glyoxalate; H2O2

The enzyme described above: N-alkylglycine oxidase
EC 1.5.3.20
Class: Oxidoreductases > Acting on the CH-NH group of donors > With oxygen as acceptor
Systematic name: N-alkylglycine:oxygen oxidoreductase (alkylamine-forming)
Also called: N-carboxymethylalkylamine:oxygen oxidoreductase (decarboxymethylating)

## Comment
- Isolated from the mold Cladosporium sp. G-10. Acts on N6-(carboxymethyl)lysine, 6-[(carboxymethy)amino]hexanoic acid, sarcosine and N-ethylglycine. It has negligible action on glycine (cf. EC 1.4.3.19 glycine oxidase).

## History
- EC 1.5.3.20 created 2012

## References
- Gomi K and Horiuchi T. Purification and characterization of a new enzyme, N-alkylglycine oxidase from Cladosporium sp. G-10. Biochim Biophys Acta 1429:439-45 (1999) PMID:9989229
